A KEGG ortholog group

Diseases:
- Vibratory urticaria (H01799)

Functional classification:
- KEGG Orthology (KO) > Brite Hierarchies > Protein families: metabolism > Peptidases and inhibitors
- KEGG Orthology (KO) > Brite Hierarchies > Protein families: signaling and cellular processes > G protein-coupled receptors
- KEGG Orthology (KO) > Brite Hierarchies > Protein families: signaling and cellular processes > CD molecules
- Peptidases and inhibitors > Mixed peptidases > Family P2
- G protein-coupled receptors > Adhesion receptor family > EGF-like module-containing mucin-like hormone receptor-like (EMR)
- CD molecules > Proteins

Name of this ortholog: adhesion G protein-coupled receptor E2
KEGG ortholog K08443
Symbol: ADGRE2, EMR2, CD312

Genes in model organisms:
- Homo sapiens (human): ADGRE2

References:
- Stacey M et al. The epidermal growth factor-like domains of the human EMR2 receptor mediate cell attachment through chondroitin sulfate glycosaminoglycans. Blood 102:2916-24 (2003) doi:10.1182/blood-2002-11-3540
- Lin HH et al. Human EMR2, a novel EGF-TM7 molecule on chromosome 19p13.1, is closely related to CD97. Genomics 67:188-200 (2000) doi:10.1006/geno.2000.6238
